MNXR192860: reaction in the MetaNetX namespace

Reaction: ochratoxin B (MNXM1106714) + a holo-[L-phenylalanyl-carrier protein] (MNXM1134429) = 7-carboxymellein (MNXM1132178) + a phenylalanyl-[L-phenylalanyl-carrier protein] (MNXM1134630)
Mass and charge balanced.

The same reaction in each source database:
- MetaCyc RXN-21098: 7-carboxymellein + a phenylalanyl-[L-phenylalanyl-carrier protein] => ochratoxin B + a holo-[L-phenylalanyl-carrier protein] + H+
